Organism: Drosophila melanogaster

Steps in order:

1. Phosphorylation reaction
Inputs: Cactus
Outputs: Cactus_p
Location: cytosol
PMID: 12614458
Next: step 2

2. Dissociation
Inputs: Cactus:Dorsal:DIF {form 1}
Outputs: Cactus_p + DIF:Dorsal
Location: cytosol
Where:
  Cactus:Dorsal:DIF {form 1} = complex of DIF, Cactus_p, Dorsal (dl)
  DIF:Dorsal = complex of Dorsal (dl), DIF
PMID: 12614458
Next: step 3, step 5

3. Translocation
Inputs: DIF:Dorsal [cytosol]
Outputs: DIF:Dorsal [nucleus]
PMID: 12614458, 10409696
Next: step 4

4. Activation
Inputs: DIF:Dorsal
Outputs: DIF:Dorsal
Location: nucleus
PMID: 12495727, 12614458, 10409696, 15653304

5. Proteasome degradation
Inputs: Cactus_p
Location: cytosol
Enzyme or catalyst: 26S proteasome
PMID: 15476918, 14751763, 16924255, 14603309

Genes (3): Dif, cact, dl

These steps make up the pathway: DIF:Dorsal signaling ( Drosophila Toll-like receptor signaling )
INOH (Pathway Commons 12) IEV_0003508

PMID: 12614458, 10409696